Pathway: S-adenosyl-L-methionine biosynthesis
Organism: Klebsiella variicola (strain 342) (Klebsiella pneumoniae)

Class: Amino-acid biosynthesis

Sub-pathway: S-adenosyl-L-methionine from L-methionine
Step 1 of 1: S-adenosylmethionine synthase, gene metK (KPK_0734), UniProt B5XUA8, EC 2.5.1.6
  L-methionine + ATP + H2O = S-adenosyl-L-methionine + phosphate + diphosphate [RHEA:21080]
  Cofactors: Mg(2+), K(+)
  Location: Cytoplasm
  Evidence for the pathway: by sequence model
